L-lysine degradation via saccharopine pathway in Staphylococcus aureus (strain USA300)

Class: Amino-acid degradation

Sub-pathway: glutaryl-CoA from L-lysine
Step 6 of 6: Dihydrolipoyllysine-residue succinyltransferase component of 2-oxoglutarate dehydrogenase complex, gene odhB (SAUSA300_1305), UniProt Q2FH26, EC 2.3.1.61
  N(6)-[(R)-dihydrolipoyl]-L-lysyl-[protein] + succinyl-CoA = N(6)-[(R)-S(8)-succinyldihydrolipoyl]-L-lysyl-[protein] + CoA [RHEA:15213]
  Cofactors: (R)-lipoate
  Function: E2 component of the 2-oxoglutarate dehydrogenase (OGDH) complex which catalyzes the second step in the conversion of 2-oxoglutarate to succinyl-CoA and CO(2).
